EYA2: pathway-derived functional interactions
Reactome functional interaction network. Organism: Homo sapiens.

- EYA2 is acted on by [catalysis] ATM, H2AX, H3-4, H4C1, KAT5, MRE11, NBN, RAD50.
- EYA2 is acted on by [expression control] EP300, FOXA2.